ATG7
Type: protein
Organism: Homo sapiens
Identifier: O95352
Protein name: Ubiquitin-like modifier-activating enzyme ATG7

Curated causal relations that act on it:
- hsa-miR-199a-5p (microRNA) represses the expression of ATG7 by post transcriptional regulation.
  Evidence (PMID 22713463; Homo sapiens, Hep-G2 cell): We further demonstrated that miR-199a-5p downregulation increased autophagy activation by targeting ATG7.